CHI3L1 (Homo sapiens): relations recorded in Comparative Toxicogenomics Database
Pathway Commons computed the links between genes from records about chemicals. Many just mean that two genes share a chemical or a treatment in the cited papers.

CHI3L1 has its expression controlled by INS [PMID 28628672]; NOG [PMID 27188386]; TGFB1 [PMID 30165855].
CHI3L1 is affected by 17beta-estradiol [PMID 20660070, 30165855]; 2,2',5,5'-tetrachlorobiphenyl [PMID 36804509]; 2,3,7,8-tetrachlorodibenzodioxine [PMID 15667827, 19933214, 20106945, 21632981, 32109520]; 2-(2-amino-3-methoxyphenyl)chromen-4-one [PMID 21029458]; 3-isobutyl-1-methyl-7H-xanthine [PMID 28628672]; 5-fluorouracil [PMID 15205334]; Arsenic Trioxide [PMID 15761015, 15894607, 19128835]; CGP 52608 [PMID 28238834]; Chitosamine [PMID 16142878]; Dasatinib [PMID 20579391]; Delta(9)-tetrahydrocannabinol [PMID 29691375]; FREE Fe [PMID 20368581]; Glucosamine [PMID 16142878]; Iron [PMID 20368581]; Resveratrol [PMID 21029458]; acrolein [PMID 32699268, 32845096]; all-trans-retinoic acid [PMID 15894607, 16249480, 33167477]; alpha-pinene [PMID 32699268]; amphotericin B [PMID 28534445]; atazanavir sulfate [PMID 33819548]; benzo[a]pyrene [PMID 27901495]; bis(2-ethylhexyl) phthalate [PMID 31163220]; bisphenol A [PMID 25181051, 27685785, 28628672, 31601247, 32156529]; cadmium atom [PMID 24376830]; calcitriol [PMID 26485663].
CHI3L1 is affected by chenodeoxycholic acid [PMID 33819548]; cisplatin [PMID 27594783]; cobalt dichloride [PMID 22079246]; cyclosporin A [PMID 20106945, 27989131, 33819548, 34681664]; deoxycholic acid [PMID 33819548]; dexamethasone [PMID 16357325, 25047013, 28628672]; diuron [PMID 35967413]; dorsomorphin [PMID 27188386]; doxorubicin [PMID 15205334, 29803840, 36227756]; fulvestrant [PMID 31601247]; glycochenodeoxycholic acid [PMID 33819548]; glycocholic acid [PMID 33819548]; glycodeoxycholic acid [PMID 33819548]; indometacin [PMID 28628672]; isotretinoin [PMID 20436886]; methylmercury chloride [PMID 28001369]; nefazodone [PMID 33819548]; ozone [PMID 32699268, 32845096]; paracetamol [PMID 33819548]; paraquat [PMID 32680482, 34681664]; pentanal [PMID 26079696]; progesterone [PMID 18497975, 20660070]; silver molecular entity [PMID 29703973]; triadimefon [PMID 26705709]; trichostatin A [PMID 24935251, 26272509].
CHI3L1 is affected by triclosan [PMID 30510588]; tris(2-butoxyethyl) phosphate [PMID 29024780]; valproic acid [PMID 23179753, 24383497, 25192806, 25979313, 26272509, 27188386 and 2 more]; volatile organic compound [PMID 32699268].
CHI3L1 is in a complex with RORA.